Regulog: SMb20039 - Rhizobiales
Species: Rhizobiales
Database: RegPrecise 3
Regulator family: GntR/MocR
Regulator type: Transcription factor
Genomes: Mesorhizobium loti MAFF303099 (1 genes); Rhizobium sp. NGR234 (1 genes); Brucella melitensis 16M (1 genes); Agrobacterium tumefaciens str. C58 (Cereon) (1 genes); Rhizobium leguminosarum bv. viciae 3841 (1 genes); Bradyrhizobium japonicum USDA 110 (1 genes); Mesorhizobium sp. BNC1 (1 genes); Sinorhizobium meliloti 1021 (1 genes); Bradyrhizobium sp. BTAi1 (1 genes); Rhizobium etli CFN 42 (1 genes); Azorhizobium caulinodans ORS 571 (1 genes)
Most common sites: ATCTGTATTGC-(8)-CCATTACAGTT-(6)-AATTGTACCGC, ATCCGTACCGG-(8)-CCATGACAGTT-(6)-AACTGTACTTC, ATCTGTACCAC-(8)-CCAGTACAGTT-(6)-AATTGTCTGGA, AACCGTACTGC-(8)-CCATAACAGTT-(6)-TATTGTATCGT, ATCCGTATTGC-(8)-CCATTACAGTT-(6)-AATCGTATCAG, AGGTGTACTGC-(8)-CCCATACAGTT-(6)-GATTGTACTGG

Regulated gene orthologs, most conserved first:
- COG697 (Permease of the drug/metabolite transporter (DMT) superfamily, COG697(RhaT)): 11 of 11 genomes (mll1137, NGR_b00110, BMEI0170, Atu0234, RL3117, bll0403, Meso_0254, SMb20040, BBta_7474, RHE_CH02665, AZC_0293)
